Automatic matches of the figure's words to Homo sapiens gene names (unchecked): SMAD4, SMAD5, SMAD1, BMPR1B

Caption: Proposed schema of how the BMP signaling axis limits neurogenic muscle wasting. In muscles undergoing neurogenic atrophy, the transcription of BMP ligands GDF5 (BMP14) and GDF6 (BMP13) is increased prominently within skeletal muscle, along with transcription of the type-IB BMP receptor (ALK6) and suppression of the endogenous inhibitor Smad6. The net effect is an increase in Smad1/5/8 phosphorylation. Expression of Smad6 in denervated skeletal muscle exacerbates wasting by suppressing Smad1/5/8 phosphorylation, which in turn potentiates the HDAC4–myogenin pathway, leading to increased transcription of E3 ubiquitin ligases associated with muscle proteolysis, including MuRF1, atrogin1, and Fbxo30/MUSA1.
Paper: The bone morphogenetic protein axis is a positive regulator of skeletal muscle mass. Catherine E. Winbanks, et al. J Cell Biol. 2013 Oct 28;203(2):345-357. PMC3812980, F6
Pathway figure: Proposed schema of how the BMP signaling axis limits neurogenic muscle wasting
